MNXR203407: 2-(all-trans-polyprenyl)phenol 6-hydroxylase (prephenate)

Reaction: a 5-methoxy-2-methyl-3-(all-trans-polyprenyl)benzene-1,4-diol + A + prephenate = a 3-demethylubiquinol + AH2 + CO2 + 3-phenylpyruvate
Not balanced or not checked.
Compounds:
- a 5-methoxy-2-methyl-3-(all-trans-polyprenyl)benzene-1,4-diol (MNXM1088777; rheaP:10859)
- A (MNXM35; chebi:13193), H4*, charge 0, SMILES [H][*]([H])([H])[H]
- prephenate (MNXM737312; chebi:29934), C10H8O6, charge -2, SMILES O=C([O-])C(=O)C[C@]1(C(=O)[O-])C=C[C@@H](O)C=C1
- a 3-demethylubiquinol (MNXM1088778; rheaP:10914)
- AH2 (MNXM1105763; chebi:17499), H4*, charge 0, SMILES [H][*]([H])([H])[H]
- CO2 (MNXM13; chebi:16526), CO2, charge 0, SMILES O=C=O
- 3-phenylpyruvate (MNXM730221; chebi:18005), C9H7O3, charge -1, SMILES O=C([O-])C(=O)CC1=CC=CC=C1
EC numbers: 1.97.1.15 (2-(all-trans-polyprenyl)phenol 6-hydroxylase (prephenate))

The same reaction in each source database:
- Rhea 81687: a 5-methoxy-2-methyl-3-(all-trans-polyprenyl)benzene-1,4-diol + prephenate + A + H(+) = a 3-demethylubiquinol + 3-phenylpyruvate + AH2 + CO2
